5-acetamido-6-formamido-3-methyluracil (Homo sapiens): relations recorded in Comparative Toxicogenomics Database

5-acetamido-6-formamido-3-methyluracil is produced from 1,7-dimethylxanthine [PMID 8068562, 8353847, 23517104].